Curated chemical-gene interactions, Comparative Toxicogenomics Database
Organism: Rattus norvegicus

The compound results in increased expression of protein:
- Bax, Havcr1, Lcn2, Ppif (PMID 36207783)
- Agt (PMID 19452295)

The compound results in decreased expression of protein:
- Bcl2 (PMID 36207783)

The compound results in increased activity of protein:
- Casp3 (PMID 19452295)

The compound results in increased cleavage of protein:
- Casp3 (PMID 36207783)

Interactions in context:
- Telmisartan inhibits the reaction [the compound results in increased expression of AGT protein] (PMID 19452295)
- Amlodipine inhibits the reaction [the compound results in increased expression of BAX protein] (PMID 36207783)
- cilnidipine inhibits the reaction [the compound results in increased expression of BAX protein] (PMID 36207783)
- Nifedipine inhibits the reaction [the compound results in increased expression of BAX protein] (PMID 36207783)
- Amlodipine inhibits the reaction [the compound results in decreased expression of BCL2 protein] (PMID 36207783)
- cilnidipine inhibits the reaction [the compound results in decreased expression of BCL2 protein] (PMID 36207783)
- Nifedipine inhibits the reaction [the compound results in decreased expression of BCL2 protein] (PMID 36207783)
- Amlodipine inhibits the reaction [the compound results in increased cleavage of CASP3 protein] (PMID 36207783)
- Carnitine inhibits the reaction [the compound promotes the reaction [Glycerol results in increased expression of CASP3 mRNA]] (PMID 26562095)
- cilnidipine inhibits the reaction [the compound results in increased cleavage of CASP3 protein] (PMID 36207783)
- the compound promotes the reaction [Glycerol results in increased expression of CASP3 mRNA] (PMID 26562095)
- Nifedipine inhibits the reaction [the compound results in increased cleavage of CASP3 protein] (PMID 36207783)
- Telmisartan inhibits the reaction [the compound results in increased activity of CASP3 protein] (PMID 19452295)
- [Drinking Water deficiency co-treated with Furosemide co-treated with the compound] results in decreased expression of GCLM mRNA (PMID 29860548)
- Amlodipine inhibits the reaction [the compound results in increased expression of HAVCR1 protein] (PMID 36207783)
- cilnidipine inhibits the reaction [the compound results in increased expression of HAVCR1 protein] (PMID 36207783)
- Nifedipine inhibits the reaction [the compound results in increased expression of HAVCR1 protein] (PMID 36207783)
- [Drinking Water deficiency co-treated with Furosemide co-treated with the compound] results in increased expression of HMGB1 protein (PMID 29860548)
- [Drinking Water deficiency co-treated with Furosemide co-treated with the compound] results in increased expression of HMOX1 mRNA (PMID 29860548)
- Carnitine inhibits the reaction [the compound promotes the reaction [Glycerol results in increased expression of IL1B mRNA]] (PMID 26562095)
- the compound promotes the reaction [Glycerol results in increased expression of IL1B mRNA] (PMID 26562095)
- Amlodipine inhibits the reaction [the compound results in increased expression of LCN2 protein] (PMID 36207783)
- cilnidipine inhibits the reaction [the compound results in increased expression of LCN2 protein] (PMID 36207783)
- Nifedipine inhibits the reaction [the compound results in increased expression of LCN2 protein] (PMID 36207783)
- [Drinking Water deficiency co-treated with Furosemide co-treated with the compound] results in increased expression of NLRP3 protein (PMID 29860548)
- [Drinking Water deficiency co-treated with Furosemide co-treated with the compound] results in decreased expression of NQO1 mRNA (PMID 29860548)
- Amlodipine inhibits the reaction [the compound results in increased expression of PPIF protein] (PMID 36207783)
- cilnidipine inhibits the reaction [the compound results in increased expression of PPIF protein] (PMID 36207783)
- Nifedipine inhibits the reaction [the compound results in increased expression of PPIF protein] (PMID 36207783)
- the compound inhibits the reaction [[Drinking Water deficiency co-treated with Furosemide] results in increased expression of SQSTM1 protein] (PMID 29860548)
- Carnitine inhibits the reaction [the compound promotes the reaction [Glycerol results in increased expression of TGFB1 mRNA]] (PMID 26562095)
- the compound promotes the reaction [Glycerol results in increased expression of TGFB1 mRNA] (PMID 26562095)
- Carnitine inhibits the reaction [the compound promotes the reaction [Glycerol results in increased expression of TNF mRNA]] (PMID 26562095)
- Carnitine inhibits the reaction [the compound promotes the reaction [Glycerol results in increased expression of TNF protein]] (PMID 26562095)
- the compound promotes the reaction [Glycerol results in increased expression of TNF mRNA] (PMID 26562095)
- the compound promotes the reaction [Glycerol results in increased expression of TNF protein] (PMID 26562095)

Effects on cell and tissue processes:
- Amlodipine inhibits the reaction [the compound results in increased apoptotic process], in Kidney (PMID 36207783)
- cilnidipine inhibits the reaction [the compound results in increased apoptotic process], in Kidney (PMID 36207783)
- [Drinking Water deficiency co-treated with Furosemide co-treated with the compound] results in increased apoptotic process, in Kidney Tubules (PMID 29860548)
- the compound results in increased apoptotic process, in Kidney Tubules (PMID 19452295)
- the compound results in increased apoptotic process, in Kidney (PMID 36207783)
- Nifedipine inhibits the reaction [the compound results in increased apoptotic process], in Kidney (PMID 36207783)
- Telmisartan inhibits the reaction [the compound results in increased apoptotic process], in Kidney Tubules (PMID 19452295)
- Amlodipine inhibits the reaction [[the compound affects ATP metabolic process] which results in decreased abundance of Adenosine Triphosphate], in Kidney (PMID 36207783)
- Atractyloside inhibits the reaction [cilnidipine inhibits the reaction [[the compound affects ATP metabolic process] which results in decreased abundance of Adenosine Triphosphate]], in Kidney (PMID 36207783)
- Atractyloside promotes the reaction [[the compound affects ATP metabolic process] which results in decreased abundance of Adenosine Triphosphate], in Kidney (PMID 36207783)
- cilnidipine inhibits the reaction [[the compound affects ATP metabolic process] which results in decreased abundance of Adenosine Triphosphate], in Kidney (PMID 36207783)
- the compound affects ATP metabolic process, in Kidney (PMID 36207783)
- [the compound affects ATP metabolic process] which results in decreased abundance of Adenosine Triphosphate, in Kidney (PMID 36207783)
- KN 93 inhibits the reaction [[the compound affects ATP metabolic process] which results in decreased abundance of Adenosine Triphosphate], in Kidney (PMID 36207783)
- Nifedipine inhibits the reaction [[the compound affects ATP metabolic process] which results in decreased abundance of Adenosine Triphosphate], in Kidney (PMID 36207783)
- [Drinking Water deficiency co-treated with Furosemide co-treated with the compound] results in increased autophagosome organization, in Kidney Tubules, Epithelial Cells (PMID 29860548)
- the compound promotes the reaction [[Drinking Water deficiency co-treated with Furosemide] results in increased autophagy of mitochondrion], in Kidney Tubules (PMID 29860548)
- Amlodipine inhibits the reaction [[the compound affects creatinine metabolic process] which results in increased abundance of Creatinine], in Serum (PMID 36207783)
- Atractyloside inhibits the reaction [cilnidipine inhibits the reaction [[the compound affects creatinine metabolic process] which results in increased abundance of Creatinine]], in Serum (PMID 36207783)
- Atractyloside promotes the reaction [[the compound affects creatinine metabolic process] which results in increased abundance of Creatinine], in Serum (PMID 36207783)
- cilnidipine inhibits the reaction [[the compound affects creatinine metabolic process] which results in increased abundance of Creatinine], in Serum (PMID 36207783)
- [Drinking Water deficiency co-treated with Furosemide co-treated with the compound] affects creatinine metabolic process, in Serum (PMID 29860548)
- the compound affects creatinine metabolic process, in Serum (PMID 36207783)
- [the compound affects creatinine metabolic process] which results in increased abundance of Creatinine, in Serum (PMID 36207783)
- KN 93 inhibits the reaction [[the compound affects creatinine metabolic process] which results in increased abundance of Creatinine], in Serum (PMID 36207783)
- Nifedipine inhibits the reaction [[the compound affects creatinine metabolic process] which results in increased abundance of Creatinine], in Serum (PMID 36207783)
- Amlodipine inhibits the reaction [[the compound results in increased detection of oxidative stress] which results in increased abundance of Malondialdehyde], in Serum (PMID 36207783)
- Amlodipine inhibits the reaction [[the compound results in increased detection of oxidative stress] which results in increased abundance of Reactive Oxygen Species], in Kidney, Intracellular Space (PMID 36207783)
- Atractyloside inhibits the reaction [cilnidipine inhibits the reaction [[the compound results in increased detection of oxidative stress] which results in increased abundance of Malondialdehyde]], in Serum (PMID 36207783)
- Atractyloside inhibits the reaction [cilnidipine inhibits the reaction [[the compound results in increased detection of oxidative stress] which results in increased abundance of Reactive Oxygen Species]], in Kidney, Intracellular Space (PMID 36207783)
- Atractyloside promotes the reaction [[the compound results in increased detection of oxidative stress] which results in increased abundance of Malondialdehyde], in Serum (PMID 36207783)
- Atractyloside promotes the reaction [[the compound results in increased detection of oxidative stress] which results in increased abundance of Reactive Oxygen Species], in Kidney, Intracellular Space (PMID 36207783)
- cilnidipine inhibits the reaction [[the compound results in increased detection of oxidative stress] which results in increased abundance of Malondialdehyde], in Serum (PMID 36207783)
- cilnidipine inhibits the reaction [[the compound results in increased detection of oxidative stress] which results in increased abundance of Reactive Oxygen Species], in Kidney, Intracellular Space (PMID 36207783)
- the compound results in increased detection of oxidative stress, in Kidney (PMID 36207783)
- [the compound results in increased detection of oxidative stress] which results in increased abundance of Malondialdehyde, in Serum (PMID 36207783)
- [the compound results in increased detection of oxidative stress] which results in increased abundance of Reactive Oxygen Species, in Kidney, Intracellular Space (PMID 36207783)
- KN 93 inhibits the reaction [[the compound results in increased detection of oxidative stress] which results in increased abundance of Malondialdehyde], in Serum (PMID 36207783)
- KN 93 inhibits the reaction [[the compound results in increased detection of oxidative stress] which results in increased abundance of Reactive Oxygen Species], in Kidney, Intracellular Space (PMID 36207783)
- Nifedipine inhibits the reaction [[the compound results in increased detection of oxidative stress] which results in increased abundance of Malondialdehyde], in Serum (PMID 36207783)
- Nifedipine inhibits the reaction [[the compound results in increased detection of oxidative stress] which results in increased abundance of Reactive Oxygen Species], in Kidney, Intracellular Space (PMID 36207783)
- Carnitine inhibits the reaction [the compound promotes the reaction [Glycerol results in decreased glutathione biosynthetic process]], in Kidney (PMID 26562095)
- the compound promotes the reaction [Glycerol results in decreased glutathione biosynthetic process], in Kidney (PMID 26562095)
- Carnitine inhibits the reaction [the compound promotes the reaction [Glycerol results in increased lipid catabolic process]], in Kidney (PMID 26562095)
- [Drinking Water deficiency co-treated with Furosemide co-treated with the compound] results in increased lipid catabolic process, in Kidney (PMID 29860548)
- the compound promotes the reaction [Glycerol results in increased lipid catabolic process], in Kidney (PMID 26562095)
- [Drinking Water deficiency co-treated with Furosemide co-treated with the compound] results in increased mitochondrial DNA replication, in Plasma (PMID 29860548)
- [Drinking Water deficiency co-treated with Furosemide co-treated with the compound] results in decreased mitochondrion organization, in Kidney Tubules, Epithelial Cells (PMID 29860548)
- Amlodipine inhibits the reaction [the compound affects regulation of mitochondrial membrane potential], in Kidney, Mitochondria (PMID 36207783)
- Atractyloside inhibits the reaction [cilnidipine inhibits the reaction [the compound affects regulation of mitochondrial membrane potential]], in Kidney, Mitochondria (PMID 36207783)
- Atractyloside inhibits the reaction [the compound affects regulation of mitochondrial membrane potential], in Kidney, Mitochondria (PMID 36207783)
- cilnidipine inhibits the reaction [the compound affects regulation of mitochondrial membrane potential], in Kidney, Mitochondria (PMID 36207783)
- the compound affects regulation of mitochondrial membrane potential, in Kidney, Mitochondria (PMID 36207783)
- the compound inhibits the reaction [the compound affects regulation of mitochondrial membrane potential], in Kidney, Mitochondria (PMID 36207783)
- Nifedipine inhibits the reaction [the compound affects regulation of mitochondrial membrane potential], in Kidney, Mitochondria (PMID 36207783)
- Amlodipine inhibits the reaction [the compound results in decreased superoxide dismutase activity], in Serum (PMID 36207783)
- Atractyloside inhibits the reaction [cilnidipine inhibits the reaction [the compound results in decreased superoxide dismutase activity]], in Serum (PMID 36207783)
- Carnitine inhibits the reaction [the compound promotes the reaction [Glycerol results in decreased superoxide dismutase activity]], in Kidney (PMID 26562095)
- cilnidipine inhibits the reaction [the compound results in decreased superoxide dismutase activity], in Serum (PMID 36207783)
- the compound promotes the reaction [[Drinking Water deficiency co-treated with Furosemide] results in decreased superoxide dismutase activity], in Kidney (PMID 29860548)
- the compound promotes the reaction [Glycerol results in decreased superoxide dismutase activity], in Kidney (PMID 26562095)
- the compound results in decreased superoxide dismutase activity, in Serum (PMID 36207783)
- KN 93 inhibits the reaction [the compound results in decreased superoxide dismutase activity], in Serum (PMID 36207783)
- Nifedipine inhibits the reaction [the compound results in decreased superoxide dismutase activity], in Serum (PMID 36207783)
- the compound inhibits the reaction [spermine nitric oxide complex results in increased vasodilation], in Kidney, Arteries (PMID 9647448)

Compound: Iohexol (MeSH D007472)
